# Diazoxide
KEGG drug group DG03325

Class:
  Metabolizing enzyme substrate
  DG01892  CYP1A2 substrate

Members:
  D00294  Diazoxide (JAN/USP/INN)  <JP/US>
  D12987  Diazoxide choline (USAN)  <US>
